Caption: Boxed line-sense strand RNA. Single line-antisense strand RNA. “AUG”-functional translation initiation codon (could be other than AUG). “TCE”– 3’-terminal complementary element; “ICE”– internal complementary element, both on the antisense RNA strand. Yellow circle – helicase/modifying activity complex. Blue lines (both single and boxed) – RNA strand modified and separated from its complement by a helicase complex. Red arrow – position of cleavage of the chimeric intermediate. Step 1: Synthesis of antisense strand; step 2: Strand separation; step 3: Folding of antisense strand into self-priming configuration; step 4: Extension of self-primed antisense RNA; step 5: Strand separation; step 6: Cleavage of the chimeric intermediate; step 7: End-products of RNA amplification. Steps 3’-7’ correspond to steps 3-7. Top panel: Conventional, genome-transcribed mRNA molecule. Middle panel: Projected stages of RNA-dependent mRNA amplification. The “ICE” is located within a segment of antisense RNA corresponding to the 5’UTR of conventional mRNA; the chimeric RNA end product contains the entire coding content of conventional mRNA. Bottom panel: the “ICE” is located within a segment of antisense RNA corresponding to the coding region of conventional mRNA. The amplified chimeric end product contains a 5’-truncated coding region of conventional mRNA. The translational outcome is decided by position of the first functional translation initiation codon; if in-frame, a CTF of conventional polypeptide is produced.
Paper: Alzheimer’s Disease Prevention and Treatment: Case for Optimism. Vladimir Volloch, et al. Ann Integr Mol Med. ;2(1):115-130. PMC7546530, F1
Pathway figure: Alzheimer’s Disease Prevention and Treatment: Case for Optimism
